homeobox protein Unc-4
KEGG ortholog K09328
Symbol: UNC4

[Functional classification]
KEGG Orthology (KO) > Brite Hierarchies > Protein families: genetic information processing > Transcription factors
Transcription factors > Eukaryotic type > Helix-turn-helix > Homeo domain Paired-related

[Genes in model organisms]
Homo sapiens (human): UNCX
Mus musculus (house mouse): Uncx
Drosophila melanogaster (fruit fly): unc-4, OdsH
Caenorhabditis elegans (nematode): unc-4
Rattus norvegicus (rat): Uncx
Danio rerio (zebrafish): uncx4.1, uncx

[References]
Mansouri A et al. Uncx4.1 is required for the formation of the pedicles and proximal ribs and acts upstream of Pax9. Development 127:2251-8 (2000) PMID:10804168
